Organism: Homo sapiens
Source: CollecTRI2
Regulator class: DNA-binding transcription factor
Content: signed links from curated resources and from text mining of abstracts (ExTRI2); counts in brackets are statements of an increase or a decrease

Activated targets (21):
- AMBN (ameloblastin): ExTRI2 (2 up, 0 down); PMID 18319550, 32167558, 18156176, 34662808
- BCL2 (BCL2 apoptosis regulator): ExTRI2; PMID 36301166
- BDNF (brain derived neurotrophic factor): ExTRI2; PMID 30365261
- BMP4 (bone morphogenetic protein 4): ExTRI2; PMID 22868911
- CA1 (carbonic anhydrase 1): ExTRI2; PMID 2121263
- CTNNB1 (catenin beta 1): ExTRI2 (2 up, 0 down); PMID 22868911
- EMB (embigin): ExTRI2; PMID 25959091
- FGF9 (fibroblast growth factor 9): ExTRI2; PMID 27787957
- GHRL (ghrelin and obestatin prepropeptide): ExTRI2; PMID 26502542
- GHSR (growth hormone secretagogue receptor): ExTRI2; PMID 26502542
- GJA3 (gap junction protein alpha 3): ExTRI2; PMID 32258035
- HAPLN1 (hyaluronan and proteoglycan link protein 1): ExTRI2; PMID 34662808
- IFNG (interferon gamma): ExTRI2; PMID 26876645
- IL1B (interleukin 1 beta): ExTRI2; PMID 30365261
- IL4 (interleukin 4): ExTRI2; PMID 3005865
- MT1X (metallothionein 1X): ExTRI2 (3 up, 0 down); PMID 30091541
- NES (nestin): ExTRI2; PMID 22868911
- NOTCH1 (notch receptor 1): ExTRI2; PMID 25344255
- PENK (proenkephalin): ExTRI2 (2 up, 0 down); PMID 22574561
- ROCK1 (Rho associated coiled-coil containing protein kinase 1): ExTRI2 (5 up, 0 down); PMID 25264049, 22046099, 26582753
- STAMBP (STAM binding protein): ExTRI2; PMID 22064014

Repressed targets (10):
- BAX (BCL2 associated X, apoptosis regulator): ExTRI2; PMID 36301166
- CASP3 (caspase 3): ExTRI2; PMID 36301166
- FOS (Fos proto-oncogene, AP-1 transcription factor subunit): ExTRI2; PMID 18502581
- FST (follistatin): ExTRI2 (0 up, 5 down); PMID 18319550, 35800329, 33192593
- MPO (myeloperoxidase): ExTRI2; PMID 32744055
- NOS1 (nitric oxide synthase 1): ExTRI2; PMID 24308186
- PRKAA2 (protein kinase AMP-activated catalytic subunit alpha 2): ExTRI2; PMID 30945498
- TGFB1 (transforming growth factor beta 1): NTNU Curated; PMID 19088080
- TGFBR2 (transforming growth factor beta receptor 2): IntAct, SIGNOR (0 up, 3 down); PMID 19088080
- TNF (tumor necrosis factor): ExTRI2; PMID 32744055

Targets with no sign in the literature, given a positive sign by the database's default rules (28):
- ACRV1 (acrosomal vesicle protein 1): ExTRI2; PMID 24665334
- AMELX (amelogenin X-linked): ExTRI2; PMID 34662808
- AMTN (amelotin): ExTRI2; PMID 22046099
- AVP (arginine vasopressin): ExTRI2; PMID 2452041, 33269833
- BCHE (butyrylcholinesterase): ExTRI2; PMID 2732242
- CANX (calnexin): ExTRI2; PMID 31463191
- COL11A2 (collagen type XI alpha 2 chain): ExTRI2; PMID 34662808
- COL1A2 (collagen type I alpha 2 chain): ExTRI2; PMID 34662808
- DBT (dihydrolipoamide branched chain transacylase E2): ExTRI2; PMID 3189339
- DLX2 (distal-less homeobox 2): ExTRI2; PMID 34662808
- DLX3 (distal-less homeobox 3): ExTRI2; PMID 34662808
- DLX4 (distal-less homeobox 4): ExTRI2; PMID 34662808
- DLX5 (distal-less homeobox 5): ExTRI2; PMID 34662808
- DSPP (dentin sialophosphoprotein): ExTRI2; PMID 34662808
- EDN1 (endothelin 1): ExTRI2; PMID 35319835
- ENAM (enamelin): ExTRI2; PMID 34662808
- GDF10 (growth differentiation factor 10): ExTRI2; PMID 31463191
- HBB (hemoglobin subunit beta): ExTRI2; PMID 3162912, 2764950
- IL2 (interleukin 2): ExTRI2; PMID 3123551
- MSX2 (msh homeobox 2): ExTRI2; PMID 34662808
- P4HB (prolyl 4-hydroxylase subunit beta): ExTRI2; PMID 31463191
- PAF1 (PAF1 component of Paf1/RNA polymerase II complex): ExTRI2; PMID 3805120
- PANX3 (pannexin 3): ExTRI2; PMID 33469169
- PITX2 (paired like homeodomain 2): ExTRI2; PMID 34662808
- SP7 (Sp7 transcription factor): ExTRI2; PMID 34662808
- SPHK1 (sphingosine kinase 1): IntAct; PMID 24759103
- SUCO (SUN domain containing ossification factor): ExTRI2; PMID 12734584
- TP53 (tumor protein p53): ExTRI2; PMID 1712853

Regulator: SP6 (Sp6 transcription factor)
